Target: CORO1B
Organism: Homo sapiens
Identifier: Q9BR76
Protein name: Coronin-1B

Regulation collected from pathway and interaction resources:
- MAPK14 (Mitogen-activated protein kinase 14) acts on CORO1B [PhosphoSite, RLIMS-P, iPTMnet; PMID 16027158, 17350576, 22619279, 27592029, 33275893]
- PRKCA (Protein kinase C alpha type) inhibits CORO1B [Adhesome, HINT, HPRD, HPRD-phos, PhosphoPoint, PhosphoSite, SIGNOR, iPTMnet; PMID 16027158, 17350576]
- SSH1 (Protein phosphatase Slingshot homolog 1) activates CORO1B [Adhesome, DEPOD, HPRD, SIGNOR; PMID 17350576]
- Signalling regulators without a cited paper, each acts on CORO1B: PRKCE [PhosphoSite]
- ANKRD11 (Ankyrin repeat domain-containing protein 11) induces transcription of CORO1B [SIGNOR; PMID 29274743]
- Dephosphorylation at Ser2 by SSH1 [DEPOD; PMID 17350576]
- Phosphorylation at Ser2 by PRKCA [HPRD, KEA, PhosphoSite, SIGNOR; PMID 16027158]; SSH1 [SIGNOR; PMID 17350576]; MAPK14 [PhosphoSite, RLIMS-P; PMID 27592029]; PRKCE [PhosphoSite]
- Binding partners, no direction known: ARPC2 [Adhesome, HINT, HPRD; PMID 16027158, 17350576]; CORO1C [HINT, IntAct; PMID 26655834, 33961781, 35271311]

Intercellular roles and location: intracellular, intracellular intercellular related